CUL3
Organism: Homo sapiens

Complexes listed under this subunit:
- CUL3, LZTR1 [KEGG-MEDICUS]
- CUL3, KEAP1 [PDB; PDB:5nlb]
- SPOP x2, CUL3 x2 [PDB; PDB:4eoz]
- CUL3 x5, KCTD5 x5 [PDB; PDB:8u80]
- CUL3 x2, KLHL22 x2 [PDB; PDB:8k8t]
- CUL3, KLHL11 [PDB; PDB:4apf, PDB:4ap2]
- HT_SC_Cluster223: CUL3, CUL4B, ABTB1 [Compleat]
- CUL3-KCTD6 complex: CUL3, KCTD6 [CORUM; PMID 25974686]
- CUL3-KCTD11 complex: CUL3, KCTD11 [CORUM; PMID 25974686]
- DRD4-KLHL12-CUL3 complex: DRD4, CUL3, KLHL12 [CORUM; PMID 18303015]
- Ubiquitin E3 ligase (CUL3, KLHL8): CUL3, KLHL8 [CORUM; PMID 19158078]
- Keap1-Nrf2-Cul3 complex: CUL3, KEAP1, NFE2L2 [Compleat; PMID 17903176]
- Ubiquitin E3 ligase (CUL3, KLHL25): CUL3, KLHL25 [CORUM; PMID 22578813]
- Ubiquitin E3 ligase (CUL3, KLHL3, WNK1): CUL3, WNK1, KLHL3 [CORUM; PMID 23387299]
- Ubiquitin E3 ligase (CUL3, KLHL3, WNK4): CUL3, WNK4, KLHL3 [CORUM; PMID 23387299]
- Ubiquitin E3 ligase (CUL3, KLHL3): CUL3, KLHL3 [CORUM, PDB; PMID 23387299; PDB:4hxi]
- Ubiquitin E3 ligase (CCDC22, COMMD8, CUL3): CCDC22, CUL3, COMMD8 [CORUM; PMID 23563313]
- Ubiquitin E3 ligase (CUL3, KLHL42): CUL3, KLHL42 [CORUM, hu.MAP, hu.MAP2; PMID 19261606]
- Ubiquitin E3 ligase (BMI1, SPOP, CUL3): SPOP, BMI1, CUL3 [CORUM, Compleat; PMID 15897469]
- Ubiquitin E3 ligase (SPOP, DAXX, CUL3): SPOP, CUL3, DAXX [CORUM, Compleat; PMID 16524876]
- Ubiquitin E3 ligase (H2AFY, SPOP, CUL3): SPOP, MACROH2A1, CUL3 [CORUM, Compleat; PMID 15897469]
- Ubiquitin E3 ligase (CUL3, KLHL12, PEF1, PDCD6): PDCD6, CUL3, KLHL12, PEF1 [CORUM; PMID 27716508]
- Cul3p-RING ubiquitin ligase complex: CUL3, CUL4B, ELOA, HLTF, ELOC, FBXL14 [Compleat; PMID 16675952]